Ryk (MGI:MGI:101766)
Organism: Mus musculus
Type: Gene Ontology causal activity model

Annotated activities:
- Ryk has Wnt receptor activity; input Wnt1 [physical interaction: PMID 15454084]
- Ryk has Wnt receptor activity; input Wnt3a [physical interaction: PMID 15454084]
- Ryk has Wnt-protein binding; input Wnt5a [physical interaction: PMID 16723543]
- Ryk has Wnt-protein binding; input Wnt1 [physical interaction: PMID 15454084]
- Ryk has Wnt-protein binding; input Wnt3a [physical interaction: PMID 15454084]
- Ryk acts causally upstream of or within axonogenesis (occurs in neuron; occurs in dorsal root ganglion) [genetic interaction: PMID 15454084]
- Ryk acts causally upstream of or within negative regulation of axon extension involved in axon guidance [genetic interaction: PMID 16723543]
- Ryk acts causally upstream of or within commissural neuron axon guidance (occurs in commissural neuron; occurs in corpus callosum) [mutant phenotype: PMID 16723543]
- Ryk acts causally upstream of or within Wnt signaling pathway (occurs in telencephalon; occurs in commissural neuron) [genetic interaction: PMID 16723543]
- Ryk acts causally upstream of or within commissural neuron axon guidance (occurs in commissural neuron; occurs in telencephalon) [mutant phenotype: PMID 16723543]
- Ryk acts causally upstream of or within skeletal system morphogenesis [mutant phenotype: PMID 10932185]
- Ryk acts causally upstream of or within negative chemotaxis (occurs in cerebral cortex) [genetic interaction: PMID 16723543]
- Ryk acts causally upstream of or within Wnt signaling pathway (occurs in corpus callosum; occurs in commissural neuron) [genetic interaction: PMID 16723543]
- Ryk has not protein tyrosine kinase activity [direct assay: PMID 1334548]
- Ryk has protein binding; input Fzd8 [physical interaction: PMID 15454084]
- Ryk has protein binding [physical interaction: PMID 10932185]
- Ryk has protein binding; input Dvl1 [physical interaction: PMID 15454084]
Other statements:
- Ryk (located in membrane (part of hair follicle)) [direct assay: PMID 10030667]
- Ryk (located in membrane) [direct assay: PMID 8394755]
- Ryk (located in plasma membrane) [direct assay: PMID 7822791]